A compound

[Properties]
Formula: C11H12N2O2
Exact mass: 204.0899
Mol weight: 204.22

[Reactions]
this compound + H2O <=> Indole + Pyruvate + Ammonia (R00673, EC 4.1.99.1)
L-Serine + Indole <=> this compound + H2O (R00674, EC 4.2.1.122, 4.2.1.20)
this compound + NAD+ + H2O <=> Indolepyruvate + Ammonia + NADH + H+ (R00675, EC 1.4.1.19)
this compound + NADP+ + H2O <=> Indolepyruvate + Ammonia + NADPH + H+ (R00676, EC 1.4.1.19)
this compound + H2O + Oxygen <=> Indolepyruvate + Ammonia + Hydrogen peroxide (R00677, EC 1.4.3.2)
this compound + Oxygen <=> L-Formylkynurenine (R00678, EC 1.13.11.11, 1.13.11.52)
this compound + Oxygen <=> (Indol-3-yl)acetamide + CO2 + H2O (R00679, EC 1.13.12.3)
this compound + Oxygen <=> (Indol-3-yl)glycolaldehyde + Ammonia + CO2 (R00681, EC 1.13.99.3)
L-Tryptophanamide + H2O <=> this compound + Ammonia (R00682, EC 3.5.1.57)
S-Adenosyl-L-methionine + this compound <=> S-Adenosyl-L-homocysteine + Abrine (R00683)
this compound + 2-Oxoglutarate <=> Indolepyruvate + L-Glutamate (R00684, EC 2.6.1.27)
this compound <=> Tryptamine + CO2 (R00685, EC 4.1.1.105, 4.1.1.28)
this compound + Phenylpyruvate <=> Indolepyruvate + L-Phenylalanine (R01376, EC 2.6.1.28)
Dimethylallyl diphosphate + this compound <=> Diphosphate + 4-(3-Methylbut-2-enyl)-L-tryptophan (R01657, EC 2.5.1.34)
Tetrahydrobiopterin + this compound + Oxygen <=> 5-Hydroxy-L-tryptophan + Dihydrobiopterin + H2O (R01814, EC 1.14.16.4)
L-Serine + Indoleglycerol phosphate <=> this compound + D-Glyceraldehyde 3-phosphate + H2O (R02722, EC 4.2.1.20)
ATP + this compound + tRNA(Trp) <=> AMP + Diphosphate + L-Tryptophanyl-tRNA(Trp) (R03664, EC 6.1.1.2)
this compound + Oxygen <=> alpha,beta-Didehydrotryptophan + Hydrogen peroxide (R05317, EC 1.3.3.10)
this compound + Tetrahydrobiopterin + Oxygen <=> 5-Hydroxy-L-tryptophan + 4a-Hydroxytetrahydrobiopterin (R07213, EC 1.14.16.4)
this compound + 2 [Reduced NADPH---hemoprotein reductase] + 2 Oxygen <=> Indole-3-acetaldehyde oxime + 2 [Oxidized NADPH---hemoprotein reductase] + CO2 + 3 H2O (R08160, EC 1.14.14.156)
S-Adenosyl-L-methionine + this compound <=> S-Adenosyl-L-homocysteine + L-2-Methyltryptophan (R08547, EC 2.1.1.106)
this compound + FADH2 + Cl- + Oxygen + H+ <=> 7-Chloro-L-tryptophan + FAD + 2 H2O (R09570, EC 1.14.19.9)
this compound + [Reduced NADPH---hemoprotein reductase] + Oxygen <=> N-Hydroxy-L-tryptophan + [Oxidized NADPH---hemoprotein reductase] + H2O (R09583, EC 1.14.14.156, 1.14.13.125)
Dimethylallyl diphosphate + this compound <=> Diphosphate + 7-(3-Methylbut-2-enyl)-L-tryptophan (R09638, EC 2.5.1.80)
this compound + Pyruvate <=> Indolepyruvate + L-Alanine (R10180, EC 2.6.1.99)
this compound + L-Proline + 2 ATP <=> Brevianamide F + 2 AMP + 2 Diphosphate (R10661)
this compound + Oxygen <=> IPA imine + Hydrogen peroxide (R11119, EC 1.4.3.-)
this compound <=> 3-Indoleacrylate + Ammonia (R11328, EC 4.3.1.31)
this compound + FADH2 + Cl- + Oxygen + H+ <=> 5-Chloro-L-tryptophan + FAD + 2 H2O (R12031, EC 1.14.19.58)
this compound + FADH2 + Cl- + Oxygen + H+ <=> 6-Chloro-L-tryptophan + FAD + 2 H2O (R12032, EC 1.14.19.59)
L-Methionine + Indolepyruvate <=> 4-Methylthio-2-oxobutanoic acid + this compound (R12055, EC 2.6.1.-)
this compound + D-Ribulose 5-phosphate <=> (2S)-3-(1H-Indol-3-yl)-2-isocyanopropanoate + Hydroxyacetone + Formaldehyde + Orthophosphate + H2O (R12151, EC 4.1.99.25)
this compound + L-Phenylalanine <=> Cyclo(L-Trp-L-Phe) (R12413, EC 6.3.2.-)
Anthranilate + this compound + L-Alanine + 3 ATP <=> Fumiquinazoline F + 3 AMP + 3 Diphosphate + H2O (R12417, EC 6.3.2.-)
this compound + L-Histidine <=> Histidyltryptophyldiketopiperazine (R12436, EC 6.3.2.-)
this compound + Tetrahydropteridine + Oxygen <=> 5-Hydroxy-L-tryptophan + 4a-Hydroxy-5,6,7,8-tetrahydropteridine (R12542, EC 1.14.16.4)
this compound <=> Indole + Dehydroalanine (R12758, EC 4.1.99.1)
ATP + this compound <=> Diphosphate + (L-Tryptophyl)adenylate (R12782, EC 6.2.1.73)
ATP + this compound + Peptidyl-carrier protein <=> AMP + Diphosphate + L-Tryptophyl-[peptidyl-carrier protein] (R12784, EC 6.2.1.73)
this compound <=> 3-(Aminomethyl)indole (R12957)
Methylcobalamin + this compound <=> Cob(I)alamin + L-2-Methyltryptophan (R13409, EC 2.1.1.106)
this compound + Nitric oxide + Oxygen + Reduced ferredoxin + H+ <=> 4-Nitro-L-tryptophan + H2O + Oxidized ferredoxin (R13417, EC 1.14.15.41)
this compound + Hydrogen peroxide <=> 5-Hydroxy-L-tryptophan + H2O (R13492, EC 1.11.2.8)

[Pathways]
Glycine, serine and threonine metabolism (map00260)
Tryptophan metabolism (map00380)
Phenylalanine, tyrosine and tryptophan biosynthesis (map00400)
Staurosporine biosynthesis (map00404)
Indole alkaloid biosynthesis (map00901)
Glucosinolate biosynthesis (map00966)
Aminoacyl-tRNA biosynthesis (map00970)
Biosynthesis of various alkaloids (map00996)
Biosynthesis of various other secondary metabolites (map00997)
Biosynthesis of various plant secondary metabolites (map00999)
Biosynthesis of plant secondary metabolites (map01060)
Biosynthesis of phenylpropanoids (map01061)
Biosynthesis of alkaloids derived from shikimate pathway (map01063)
Biosynthesis of plant hormones (map01070)
Metabolic pathways (map01100)
Biosynthesis of secondary metabolites (map01110)
2-Oxocarboxylic acid metabolism (map01210)
Biosynthesis of amino acids (map01230)
Biosynthesis of cofactors (map01240)
Axon regeneration (map04361)
Serotonergic synapse (map04726)
Protein digestion and absorption (map04974)
Mineral absorption (map04978)
African trypanosomiasis (map05143)
Central carbon metabolism in cancer (map05230)

[Modules]
Tryptophan biosynthesis, chorismate => this compound (M00023)
Melatonin biosynthesis, animals, tryptophan => serotonin => melatonin (M00037)
Tryptophan metabolism, tryptophan => kynurenine => 2-aminomuconate (M00038)
Glucosinolate biosynthesis, tryptophan => glucobrassicin (M00370)
Fumitremorgin alkaloid biosynthesis, tryptophan + proline => fumitremorgin C/A (M00786)
Rebeccamycin biosynthesis, tryptophan => rebeccamycin (M00789)
Pyrrolnitrin biosynthesis, tryptophan => pyrrolnitrin (M00790)
Staurosporine biosynthesis, tryptophan => staurosporine (M00805)
Violacein biosynthesis, tryptophan => violacein (M00808)
Ditryptophenaline biosynthesis, tryptophan + phenylalanine => ditryptophenaline (M00891)
Fumiquinazoline biosynthesis, tryptophan + alanine + anthranilate => fumiquinazoline (M00901)
NAD biosynthesis, tryptophan => quinolinate => NAD (M00912)
Melatonin biosynthesis, plants, tryptophan => serotonin => melatonin (M00936)
Psilocybin biosynthesis, tryptophan => psilocybin (M00962)
Chanoclavine aldehyde biosynthesis, tryptophan => chanoclavine-I aldehyde (M00963)
Geissoschizine biosynthesis, tryptophan => geissoschizine (M00981)

[Networks]
Dopamine and serotonin metabolism (nt06028)
Lysine degradation (nt06036)
Neuroactive ligand signaling (nt06544)

[Classification]
Compounds with biological roles > Peptides > Amino acids > Common amino acids

Name of this compound: L-Tryptophan
KEGG compound C00078
Also called: Tryptophan; (S)-alpha-Amino-beta-(3-indolyl)-propionic acid

[Comment]
Same as: D00020

[Cross-references]
CAS: 73-22-3
PubChem: 3378
ChEBI: 16828
KNApSAcK: C00001396
PDB-CCD: TRP[PDBj]
NIKKAJI: J9.181B
